Mechanisms involved in Escherichia coli K1 manipulation of macrophages
Host–pathogen interactions in bacterial meningitis. Kelly S. Doran, et al. Acta Neuropathol. 2016;131:185-209. PMC4713723, Fig. 5

Mechanisms involved in Escherichia coli K1 manipulation of macrophages. The outer membrane protein A (OmpA) of E. coli K1 interacts with chitobiose moieties (GlcNAc1-4GlcNAc) in CD64 for inducing actin rearrangements to the sites of bacterial attachment for internalization of E. coli. During this process, the intracellular domain of CD64 triggers the upregulation of B cell lymphoma-extra large (Bcl-XL), an anti-apoptotic protein by an unknown mechanism to prevent apoptosis of the infected macrophages. In addition, toll-like receptor 2 (TLR2) ligands such as peptidoglycan (PGN) interaction with TLR2 also induces inducible nitric oxide (NO) production by activation of iNOS. Parallel to Bcl-XL upregulation, OmpA interaction with CD64 also enhances guanidine cyclohydrolase I (GCH1), which in turn produces biopterin. The biopterin subsequently acts as a co-factor for more inducible nitric oxide synthase (iNOS) activation and produce greater amounts of NO, which triggers the expression of CD64 to the cells surface. Thus, more E. coli bind to the receptor and enter the macrophages. The OmpA-CD64-mediated entry also avoids the fusion of lysosome with endosome, thereby finding a niche for survival and multiplication. To prevent the hostile conditions for bacterial survival, E. coli also suppresses mitogen-activated protein (MAP) kinases, extracellular signal-regulated kinases (ERK1/2), and p38, thereby the activity of nuclear factor-κB (NF-κB). This arm of signaling prevents the production of pro-inflammatory cytokines in macrophages. Red lines indicate inhibition of specific signaling pathway
